Organism: Bacillus subtilis 168
Source: SubtiWiki

Genes in order:
1. yubA (BSU_31160): similar to coordinator of zonal elongation
2. uppP (BSU_31150): minor undecaprenyl pyrophosphate phosphatase

Operon: yubA to uppP operon
